Organism: Staphylococcus haemolyticus JCSC1435
Source: RegPrecise 3
Regulator type: Transcription factor
Regulation mode: repressor
Size: 14 genes in 4 operons
Method: comparative genomics reconstruction; positions are relative to the first gene's start codon

Regulated operons:
- purE-purK-purC-purS-purQ-purL-purF-purM-purN-purH-purD. Site: AAAAGACGTAAATT-(18)-AAAGTTCGATTTTT at -136 (score 9.3). Genes: purE (SH1893): phosphoribosylaminoimidazole carboxylase catalytic subunit; purK (SH1892): phosphoribosylaminoimidazole carboxylase (EC:4.1.1.21); purC (SH1891): phosphoribosylaminoimidazole-succinocarboxamide synthase (EC:6.3.2.6); purS (SH1890): phosphoribosylformylglycinamidine synthase, PurS protein; purQ (SH1889): phosphoribosylformylglycinamidine synthase I (EC:6.3.5.3); purL (SH1888): phosphoribosylformylglycinamidine synthase II (EC:6.3.5.3); purF (SH1887): amidophosphoribosyltransferase (EC:2.4.2.14); purM (SH1886): phosphoribosylformylglycinamidine cyclo-ligase (EC:6.3.3.1); purN (SH1885): phosphoribosylglycinamide formyltransferase (EC:2.1.2.2); purH (SH1884): phosphoribosylaminoimidazolecarboxamide formyltransferase (EC:2.1.2.3), IMP cyclohydrolase (EC:3.5.4.10); purD (SH1883): phosphoribosylamine--glycine ligase (EC:6.3.4.13).
- purB. Site: TAAAAACGAACTTT-(18)-AATGTACAGTTTTG at -81 (score 8). Genes: purB (SH1043): adenylosuccinate lyase (EC:4.3.2.2).
- purA. Site: TTTTACCGTATATT-(18)-AATGTGCGGTTTTT at -272 (score 6.8). Genes: purA (SH0016): adenylosuccinate synthase (EC:6.3.4.4).
- folD. Site: AAAAATCGAACTTT-(18)-AATTTACGTCTTTT at -121 (score 9.2). Genes: folD (SH1894): methylenetetrahydrofolate dehydrogenase (EC:1.5.1.5), methenyltetrahydrofolate cyclohydrolase (EC:3.5.4.9).

Regulon: PurR regulon
Biological process: Purine metabolism
Effector: 5-phosphoribosyl 1-pyrophosphate
Regulator family: PurR
Regulator locus tag: SH2515
Regulog: PurR - Staphylococcaceae
